6-O-palmitol-ascorbate-2-O-phosphate
Mus musculus, Comparative Toxicogenomics Database, MeSH C403966

Effects on cell and tissue processes:
- [6-O-palmitol-ascorbate-2-O-phosphate results in decreased response to mechanical stimulus] which results in decreased positive regulation of superoxide anion generation, in Cartilage, Articular, Chondrocytes (PMID 26108578)
- 6-O-palmitol-ascorbate-2-O-phosphate results in decreased response to mechanical stimulus, in Cartilage, Articular, Chondrocytes (PMID 26108578)
